aspercryptin biosynthetic gene cluster (FunBGCs FBGC00345)

Organism: Aspergillus nidulans FGSC A4
Core enzymes: NRPS

Genes, in cluster order
- atnN (ANIA_07872; XP_050467212.1; 610 aa, -): transcription factor AtnN
- atnM (ANIA_07873; XP_681142.1; 2111 aa, -): fatty acid synthase subunit beta AtnM
- atnL (ANIA_07874; XP_681143.1; 306 aa, +): thioesterase AtnL
- atnK (ANIA_07875; XP_681144.1; 125 aa, -): hypothetical protein AtnK
- atnJ (ANIA_07876; XP_681145.1; 359 aa, +): transaminase AtnJ
- atnI (ANIA_07877; XP_681146.1; 383 aa, -): lipid transporter AtnI
- atnH (ANIA_07878; XP_681147.1; 396 aa, +): transaminase AtnH
- atnG (ANIA_07879; XP_681148.1; 1557 aa, -): ABC transporter AtnG
- atnF (ANIA_07880; XP_681149.1; 1640 aa, +): fatty acid synthase subunit alpha AtnF
- atnE (ANIA_07881; XP_681150.1; 518 aa, -): cytochrome P450 monooxygenase AtnE
- atnD (ANIA_11028; XP_050467214.1; 333 aa, +): short-chain dehydrogenase/reductase AtnD
- atnC (ANIA_11031; XP_050467215.1; 505 aa, +): major facilitator superfamily transporter AtnC
- atnB (ANIA_07883; XP_681152.1; 156 aa, -): hypothetical protein AtnB
- atnA (ANIA_07884; XP_681153.1; 7214 aa, +): nonribosomal peptide synthetase AtnA

References: PMID 26563584, doi:10.1002/anie.201507097